Curated chemical-gene interactions, Comparative Toxicogenomics Database (part 2 of 2)
Organism: Mus musculus

- the compound inhibits the reaction [Lipopolysaccharides results in increased phosphorylation of MAPK3 protein] (PMID 34401976)
- RTKI cpd inhibits the reaction [the compound results in increased phosphorylation of MAPK3 protein] (PMID 19854188)
- the compound inhibits the reaction [Lipopolysaccharides results in increased phosphorylation of MAPK8 protein] (PMID 34401976)
- the compound inhibits the reaction [Dextran Sulfate results in increased expression of MCM3 protein] (PMID 35362542)
- the compound inhibits the reaction [Dextran Sulfate results in increased expression of MECR protein] (PMID 35362542)
- the compound inhibits the reaction [Dextran Sulfate results in decreased expression of MEMO1 protein] (PMID 35362542)
- the compound inhibits the reaction [Dextran Sulfate results in decreased expression of MGAT4C protein] (PMID 35362542)
- the compound inhibits the reaction [Dextran Sulfate results in increased expression of MICU2 protein] (PMID 35362542)
- the compound inhibits the reaction [Dextran Sulfate results in increased expression of MIEN1 protein] (PMID 35362542)
- the compound inhibits the reaction [Dextran Sulfate results in decreased expression of MOB4 protein] (PMID 35362542)
- the compound inhibits the reaction [Lipopolysaccharides results in increased activity of MPO protein] (PMID 34401976)
- the compound inhibits the reaction [Dextran Sulfate results in increased expression of MPST protein] (PMID 35362542)
- the compound inhibits the reaction [Dextran Sulfate results in decreased expression of MRPL22 protein] (PMID 35362542)
- the compound inhibits the reaction [Dextran Sulfate results in decreased expression of MSRB3 protein] (PMID 35362542)
- the compound inhibits the reaction [Dextran Sulfate results in increased expression of MVD protein] (PMID 35362542)
- the compound inhibits the reaction [Dextran Sulfate results in increased expression of MYD88 protein] (PMID 35362542)
- the compound inhibits the reaction [Dextran Sulfate results in decreased expression of MYL4 protein] (PMID 35362542)
- the compound inhibits the reaction [Dextran Sulfate results in decreased expression of MZB1 protein] (PMID 35362542)
- the compound inhibits the reaction [Dextran Sulfate results in increased expression of NAGK protein] (PMID 35362542)
- the compound inhibits the reaction [Dextran Sulfate results in increased expression of NAPG protein] (PMID 35362542)
- the compound inhibits the reaction [Dextran Sulfate results in increased expression of ND1 protein] (PMID 35362542)
- the compound inhibits the reaction [Dextran Sulfate results in decreased expression of ND4 protein] (PMID 35362542)
- the compound inhibits the reaction [Dextran Sulfate results in increased phosphorylation of NFKBIA protein] (PMID 35362542)
- the compound inhibits the reaction [Imiquimod results in increased expression of NGF mRNA] (PMID 38948922)
- the compound inhibits the reaction [Imiquimod results in increased expression of NGF protein] (PMID 38948922)
- the compound inhibits the reaction [Dextran Sulfate results in decreased expression of NGP protein] (PMID 35362542)
- the compound inhibits the reaction [Dextran Sulfate results in increased expression of NIPSNAP1 protein] (PMID 35362542)
- the compound inhibits the reaction [Dextran Sulfate results in increased expression of NME1 protein] (PMID 35362542)
- the compound inhibits the reaction [Lipopolysaccharides results in increased expression of NOS2 mRNA] (PMID 34401976)
- the compound inhibits the reaction [Lipopolysaccharides results in increased expression of NOS2 protein] (PMID 17109845, 34401976)
- the compound inhibits the reaction [Dextran Sulfate results in increased expression of NUP133 protein] (PMID 35362542)
- the compound inhibits the reaction [Dextran Sulfate results in increased expression of NUP93 protein] (PMID 35362542)
- the compound inhibits the reaction [Dextran Sulfate results in decreased expression of NXN protein] (PMID 35362542)
- the compound inhibits the reaction [Dextran Sulfate results in decreased expression of OTC protein] (PMID 35362542)
- the compound inhibits the reaction [Dextran Sulfate results in decreased expression of PALM protein] (PMID 35362542)
- the compound inhibits the reaction [Dextran Sulfate results in increased expression of PARP9 protein] (PMID 35362542)
- the compound inhibits the reaction [Dextran Sulfate results in increased expression of PCK1 protein] (PMID 35362542)
- the compound inhibits the reaction [Dextran Sulfate results in increased expression of PDCD4 protein] (PMID 35362542)
- the compound inhibits the reaction [Dextran Sulfate results in decreased expression of PDLIM4 protein] (PMID 35362542)
- the compound inhibits the reaction [Dextran Sulfate results in increased expression of PDS5A protein] (PMID 35362542)
- the compound inhibits the reaction [Dextran Sulfate results in decreased expression of PEA15A protein] (PMID 35362542)
- the compound inhibits the reaction [Dextran Sulfate results in decreased expression of PFDN2 protein] (PMID 35362542)
- the compound inhibits the reaction [Dextran Sulfate results in increased expression of PFDN6 protein] (PMID 35362542)
- the compound inhibits the reaction [Dextran Sulfate results in decreased expression of PGRMC1 protein] (PMID 35362542)
- the compound inhibits the reaction [Dextran Sulfate results in increased expression of PLA2G4C protein] (PMID 35362542)
- the compound inhibits the reaction [Dextran Sulfate results in decreased expression of PLCG2 protein] (PMID 35362542)
- the compound inhibits the reaction [Dextran Sulfate results in decreased expression of PLEKHO2 protein] (PMID 35362542)
- the compound inhibits the reaction [Dextran Sulfate results in decreased expression of PNPT1 protein] (PMID 35362542)
- the compound inhibits the reaction [Dextran Sulfate results in increased expression of POLR2H protein] (PMID 35362542)
- the compound inhibits the reaction [Dietary Fats results in decreased expression of PPARG protein] (PMID 34902249)
- the compound inhibits the reaction [Dextran Sulfate results in decreased expression of PPIC protein] (PMID 35362542)
- the compound inhibits the reaction [Dextran Sulfate results in increased expression of PPIH protein] (PMID 35362542)
- the compound inhibits the reaction [Dextran Sulfate results in increased expression of PPP1R1B protein] (PMID 35362542)
- the compound inhibits the reaction [Dextran Sulfate results in increased expression of PPP2R5D protein] (PMID 35362542)
- the compound inhibits the reaction [Dextran Sulfate results in decreased expression of PRKAA2 protein] (PMID 35362542)
- RTKI cpd inhibits the reaction [the compound results in increased phosphorylation of PRKCA protein] (PMID 19854188)
- the compound inhibits the reaction [Dextran Sulfate results in increased expression of PRKG1 protein] (PMID 35362542)
- the compound inhibits the reaction [Dextran Sulfate results in increased expression of PRORSD1 protein] (PMID 35362542)
- the compound inhibits the reaction [Dextran Sulfate results in decreased expression of PRPF4 protein] (PMID 35362542)
- the compound inhibits the reaction [Lipopolysaccharides results in increased expression of PTGS2 mRNA] (PMID 34401976)
- the compound inhibits the reaction [Lipopolysaccharides results in increased expression of PTGS2 protein] (PMID 34401976)
- the compound inhibits the reaction [Dextran Sulfate results in increased expression of RAB1B protein] (PMID 35362542)
- the compound inhibits the reaction [Dextran Sulfate results in decreased expression of RAB32 protein] (PMID 35362542)
- the compound inhibits the reaction [Dextran Sulfate results in decreased expression of RAB4B protein] (PMID 35362542)
- the compound inhibits the reaction [Dextran Sulfate results in increased expression of RANBP3 protein] (PMID 35362542)
- the compound inhibits the reaction [Dextran Sulfate results in increased expression of RBM47 protein] (PMID 35362542)
- the compound inhibits the reaction [Dextran Sulfate results in decreased expression of RBPMS protein] (PMID 35362542)
- the compound inhibits the reaction [Dextran Sulfate results in decreased expression of RCN3 protein] (PMID 35362542)
- the compound inhibits the reaction [Dextran Sulfate results in increased phosphorylation of RELA protein] (PMID 35362542)
- the compound inhibits the reaction [Lipopolysaccharides results in increased phosphorylation of RELA protein] (PMID 34401976)
- the compound inhibits the reaction [Dextran Sulfate results in increased expression of RER1 protein] (PMID 35362542)
- the compound inhibits the reaction [Dextran Sulfate results in increased expression of REXO2 protein] (PMID 35362542)
- the compound inhibits the reaction [Dextran Sulfate results in decreased expression of RGS10 protein] (PMID 35362542)
- the compound inhibits the reaction [Dextran Sulfate results in decreased expression of RNASEL protein] (PMID 35362542)
- the compound inhibits the reaction [Dextran Sulfate results in increased expression of RPS15 protein] (PMID 35362542)
- the compound inhibits the reaction [Dextran Sulfate results in decreased expression of RPS21 protein] (PMID 35362542)
- the compound inhibits the reaction [Dextran Sulfate results in decreased expression of S100A4 protein] (PMID 35362542)
- the compound inhibits the reaction [Dextran Sulfate results in decreased expression of S100A9 protein] (PMID 35362542)
- the compound inhibits the reaction [Dextran Sulfate results in increased expression of S100A9 protein] (PMID 35362542)
- the compound inhibits the reaction [Dextran Sulfate results in increased expression of SF1 protein] (PMID 35362542)
- the compound inhibits the reaction [Dextran Sulfate results in decreased expression of SGCD protein] (PMID 35362542)
- the compound inhibits the reaction [Dextran Sulfate results in increased expression of SHMT1 protein] (PMID 35362542)
- the compound inhibits the reaction [Dextran Sulfate results in decreased expression of SIRT2 protein] (PMID 35362542)
- the compound inhibits the reaction [Dextran Sulfate results in increased expression of SKIC3 protein] (PMID 35362542)
- the compound inhibits the reaction [Dextran Sulfate results in increased expression of SLC12A2 protein] (PMID 35362542)
- the compound inhibits the reaction [Dextran Sulfate results in decreased expression of SLC22A18 protein] (PMID 35362542)
- the compound inhibits the reaction [Dextran Sulfate results in decreased expression of SLC25A13 protein] (PMID 35362542)
- the compound inhibits the reaction [Dextran Sulfate results in decreased expression of SLC30A7 protein] (PMID 35362542)
- the compound inhibits the reaction [Dextran Sulfate results in increased expression of SLC35A1 protein] (PMID 35362542)
- the compound inhibits the reaction [Dextran Sulfate results in increased expression of SLC4A7 protein] (PMID 35362542)
- the compound inhibits the reaction [Dextran Sulfate results in increased expression of SMAD4 protein] (PMID 35362542)
- the compound inhibits the reaction [Dextran Sulfate results in increased expression of SMARCB1 protein] (PMID 35362542)
- the compound inhibits the reaction [Dextran Sulfate results in increased expression of SMARCE1 protein] (PMID 35362542)
- the compound inhibits the reaction [Dextran Sulfate results in increased expression of SMPD3 protein] (PMID 35362542)
- the compound inhibits the reaction [Dextran Sulfate results in decreased expression of SMPDL3A protein] (PMID 35362542)
- the compound inhibits the reaction [Dextran Sulfate results in decreased expression of SNRPF protein] (PMID 35362542)
- the compound inhibits the reaction [Dextran Sulfate results in decreased expression of SNRPG protein] (PMID 35362542)
- the compound inhibits the reaction [Dextran Sulfate results in increased expression of SPINK1 protein] (PMID 35362542)
- the compound inhibits the reaction [Dextran Sulfate results in increased expression of SRRM2 protein] (PMID 35362542)
- the compound inhibits the reaction [Dextran Sulfate results in increased expression of SRSF11 protein] (PMID 35362542)
- the compound inhibits the reaction [Dextran Sulfate results in increased expression of ST3GAL6 protein] (PMID 35362542)
- the compound inhibits the reaction [Dextran Sulfate results in decreased expression of STAT1 protein] (PMID 35362542)
- the compound inhibits the reaction [Dextran Sulfate results in increased expression of SUN1 protein] (PMID 35362542)
- the compound inhibits the reaction [Dextran Sulfate results in increased expression of SUSD2 protein] (PMID 35362542)
- the compound inhibits the reaction [Dextran Sulfate results in increased expression of SYNE2 protein] (PMID 35362542)
- the compound inhibits the reaction [Dextran Sulfate results in increased expression of SYVN1 protein] (PMID 35362542)
- the compound inhibits the reaction [Imiquimod results in increased expression of TAC1 mRNA] (PMID 38948922)
- the compound inhibits the reaction [Imiquimod results in increased expression of TAC1 protein] (PMID 38948922)
- the compound inhibits the reaction [Dextran Sulfate results in decreased expression of TAP1 protein] (PMID 35362542)
- the compound inhibits the reaction [Dextran Sulfate results in increased expression of TBL2 protein] (PMID 35362542)
- the compound inhibits the reaction [Dextran Sulfate results in increased expression of TGM3 protein] (PMID 35362542)
- the compound inhibits the reaction [Dextran Sulfate results in increased expression of TLR4 protein] (PMID 35362542)
- the compound inhibits the reaction [Dextran Sulfate results in increased expression of TMEM30B protein] (PMID 35362542)
- the compound inhibits the reaction [Dextran Sulfate results in decreased expression of TMSB10 protein] (PMID 35362542)
- the compound inhibits the reaction [Carbon Tetrachloride results in increased expression of TNF mRNA] (PMID 34218553)
- the compound inhibits the reaction [Carbon Tetrachloride results in increased expression of TNF protein] (PMID 34218553)
- the compound inhibits the reaction [Dextran Sulfate results in increased expression of TNF protein] (PMID 35362542)
- the compound inhibits the reaction [Imiquimod results in increased expression of TNF protein] (PMID 38948922)
- the compound inhibits the reaction [Lipopolysaccharides results in increased expression of TNF mRNA] (PMID 34401976)
- the compound inhibits the reaction [Lipopolysaccharides results in increased expression of TNF protein] (PMID 34401976)
- the compound inhibits the reaction [Dextran Sulfate results in decreased expression of TOMM5 protein] (PMID 35362542)
- the compound inhibits the reaction [Imiquimod results in increased expression of TRPV1 mRNA] (PMID 38948922)
- the compound inhibits the reaction [Imiquimod results in increased expression of TRPV1 protein] (PMID 38948922)
- the compound inhibits the reaction [Imiquimod results in increased expression of TRPV3 mRNA] (PMID 38948922)
- the compound inhibits the reaction [Imiquimod results in increased expression of TRPV3 protein] (PMID 38948922)
- the compound inhibits the reaction [Imiquimod results in increased expression of TRPV4 mRNA] (PMID 38948922)
- the compound inhibits the reaction [Imiquimod results in increased expression of TRPV4 protein] (PMID 38948922)
- the compound inhibits the reaction [Dextran Sulfate results in increased expression of TSFM protein] (PMID 35362542)
- the compound inhibits the reaction [Dextran Sulfate results in increased expression of TXNDC9 protein] (PMID 35362542)
- the compound inhibits the reaction [Dextran Sulfate results in decreased expression of UBA7 protein] (PMID 35362542)
- the compound inhibits the reaction [Dextran Sulfate results in decreased expression of UBE2D3 protein] (PMID 35362542)
- the compound inhibits the reaction [Dextran Sulfate results in increased expression of UBLCP1 protein] (PMID 35362542)
- the compound inhibits the reaction [Dextran Sulfate results in increased expression of UBTF protein] (PMID 35362542)
- the compound inhibits the reaction [Dextran Sulfate results in decreased expression of UPP1 protein] (PMID 35362542)
- the compound inhibits the reaction [Dextran Sulfate results in increased expression of UROD protein] (PMID 35362542)
- the compound inhibits the reaction [Dextran Sulfate results in decreased expression of VPS26C protein] (PMID 35362542)
- the compound inhibits the reaction [Dextran Sulfate results in increased expression of WASL protein] (PMID 35362542)
- the compound inhibits the reaction [Dextran Sulfate results in increased expression of WDR5 protein] (PMID 35362542)
- the compound inhibits the reaction [Dextran Sulfate results in decreased expression of XDH protein] (PMID 35362542)
- the compound inhibits the reaction [Dextran Sulfate results in increased expression of XPNPEP1 protein] (PMID 35362542)
- the compound inhibits the reaction [Dextran Sulfate results in decreased expression of ZBP1 protein] (PMID 35362542)
- the compound inhibits the reaction [Dextran Sulfate results in decreased expression of ZFP422 protein] (PMID 35362542)
- the compound inhibits the reaction [Dextran Sulfate results in decreased expression of ZG16 protein] (PMID 35362542)
- the compound inhibits the reaction [Dextran Sulfate results in increased expression of ZMPSTE24 protein] (PMID 35362542)

Effects on cell and tissue processes:
- [APC protein mutant form affects the susceptibility to the compound] which affects apoptotic process, in Colon (PMID 35362542)
- the compound inhibits the reaction [[Dietary Fats affects bile acid metabolic process] which results in increased abundance of Bile Acids and Salts], in Plasma (PMID 34902249)
- the compound inhibits the reaction [[Dietary Fats affects cholesterol metabolic process] which results in increased abundance of Cholesterol], in Plasma (PMID 34902249)
- the compound inhibits the reaction [[Dietary Fats affects cholesterol metabolic process] which results in increased abundance of Cholesterol, LDL], in Plasma (PMID 34902249)
- the compound inhibits the reaction [Imiquimod results in increased inflammatory response], in Skin (PMID 38948922)
- the compound inhibits the reaction [Dextran Sulfate results in increased leukocyte migration involved in inflammatory response], in Colon (PMID 35362542)
- the compound inhibits the reaction [Lipopolysaccharides results in increased leukocyte migration involved in inflammatory response], in Mammary Glands, Animal (PMID 34401976)
- the compound results in increased leukocyte migration involved in inflammatory response, in Kidney (PMID 38878560)
- the compound results in increased necrotic cell death, in Kidney (PMID 38878560)
- the compound inhibits the reaction [Lipopolysaccharides results in increased positive regulation of nitric oxide biosynthetic process], in Microglia, Cell Line (PMID 17109845)
- the compound inhibits the reaction [Imiquimod results in increased sensory perception of itch], in Skin (PMID 38948922)
- the compound inhibits the reaction [[Dietary Fats affects triglyceride metabolic process] which results in increased abundance of Triglycerides], in Plasma (PMID 34902249)
- the compound inhibits the reaction [[Dietary Fats affects triglyceride metabolic process] which results in increased abundance of Triglycerides], in Liver (PMID 34902249)
- 1,2-bis(2-aminophenoxy)ethane N,N,N',N'-tetraacetic acid acetoxymethyl ester inhibits the reaction [[the compound affects urate metabolic process] which results in increased abundance of Uric Acid], in Serum (PMID 38878560)
- 3-(4-t-butylphenyl)-N-(2,3-dihydrobenzo(b)(1,4)dioxin-6-yl)acrylamide inhibits the reaction [[the compound affects urate metabolic process] which results in increased abundance of Uric Acid], in Serum (PMID 38878560)
- the compound affects urate metabolic process, in Serum (PMID 38878560)
- [the compound affects urate metabolic process] which results in increased abundance of Uric Acid, in Serum (PMID 38878560)

Compound: evodiamine (MeSH C049639)
